Reaction catalysed:
- N,N-dimethylaniline + NADPH + O2 + H(+) = N,N-dimethylaniline N-oxide + NADP(+) + H2O
Rhea reactions: N,N-dimethylaniline + NADPH + O2 + H(+) = N,N-dimethylaniline N-oxide + NADP(+) + H2O (RHEA:24468); hypotaurine + NADPH + O2 + H(+) = taurine + NADP(+) + H2O (RHEA:69819); hypotaurine + NADH + O2 + H(+) = taurine + NAD(+) + H2O (RHEA:74111)
Cofactors recorded on its proteins: FAD (22), Mg(2+) (2)

Swiss-Prot proteins (22 in 10 organisms):
- Bos taurus (Bovine): FMO3 (Q8HYJ9)
- Canis lupus familiaris (Dog) (Canis familiaris): FMO1 (Q95LA2), FMO3 (Q95LA1)
- Cavia porcellus (Guinea pig): FMO3 (P49328), FMO5 (P49109)
- Homo sapiens (Human): FMO1 (Q01740), FMO3 (P31513), FMO5 (P49326)
- Macaca mulatta (Rhesus macaque): FMO2 (Q28505), FMO3 (Q8SPQ7)
- Mus musculus (Mouse): Fmo1 (P50285), Fmo3 (P97501), Fmo5 (P97872)
- Oryctolagus cuniculus (Rabbit): FMO1 (P17636), FMO2 (P17635), FMO3 (P32417), FMO5 (Q04799)
- Pan troglodytes (Chimpanzee): FMO3 (Q7YS44)
- Rattus norvegicus (Rat): Fmo1 (P36365), Fmo3 (Q9EQ76), Fmo5 (Q8K4C0)
- Sus scrofa (Pig): FMO1 (P16549)

This is EC 1.14.13.8, flavin-containing monooxygenase.
Other names: dimethylaniline monooxygenase (N-oxide-forming); dimethylaniline N-oxidase; dimethylaniline oxidase; DMA oxidase; FAD-containing monooxygenase; flavin mixed function oxidase; flavin monooxygenase; FMO; methylphenyltetrahydropyridine N-monooxygenase; mixed-function amine oxidase; N,N-dimethylaniline monooxygenase; Ziegler's enzyme
Class: Oxidoreductases (EC 1.-.-.-) > Acting on paired donors, with incorporation or reduction of molecular oxygen. The oxygen incorporated need not be derived from O2 (EC 1.14.-.-) > With NADH or NADPH as one donor, and incorporation of one atom of oxygen (EC 1.14.13.-)
Comments:
- A broad spectrum monooxygenase that accepts substrates as diverse as hydrazines, phosphines, boron-containing compounds, sulfides, selenides, iodide, as well as primary, secondary and tertiary amines.
- Is distinct from other monooxygenases in that the enzyme forms a relatively stable hydroperoxy flavin intermediate.
- Generally converts nucleophilic heteroatom-containing chemicals and drugs into harmless, readily excreted metabolites.
- For example, N-oxygenation is largely responsible for the detoxification of the dopaminergic neurotoxin 1-methyl-4-phenyl-1,2,3,6-tetrahydropyridine (MPTP).
- Formerly EC 1.13.12.11.
